Subunit: RPA2
Organism: Homo sapiens

Complexes listed under this subunit:
UNG, RPA2 [PDB; PDB:1dpu]
RPA2 x2, SMARCAL1 x2 [PDB; PDB:4mqv]
Rpa2-Rrn3 complex: RPA2, RRN3 [Compleat; PMID 15558034]
Nmi-Rpa2-Rrn3 complex: RPA2, NMI, RRN3 [Compleat; PMID 15558034]
RPA2 x2, RPA3 x2 [PDB, hu.MAP; PDB:2z6k, PDB:1quq, PDB:3kdf, PDB:2pi2, PDB:2pqa]